an omega-oxo fatty acid + reduced [NADPH--hemoprotein reductase] + O2 = a dicarboxylate + oxidized [NADPH--hemoprotein reductase] + H2O + 2 H(+)
Rhea reaction RHEA:40127

Left side:
- an omega-oxo fatty acid [ω-oxo fatty acid anion]: CHEBI:76309; formula C2HO3R, charge -1; SMILES O=C*C(=O)[O-]
- reduced [NADPH--hemoprotein reductase]: GENERIC:11964; reactive part FMNH2 (CHEBI:57618)
- O2 [dioxygen]: CHEBI:15379; formula O2, charge 0; SMILES O=O
Right side:
- a dicarboxylate [dicarboxylic acid dianion]: CHEBI:28965; formula C2O4R, charge -2; SMILES O=C([O-])*C(=O)[O-]
- oxidized [NADPH--hemoprotein reductase]: GENERIC:11965; reactive part FMN (CHEBI:58210)
- H2O [water]: CHEBI:15377; formula H2O, charge 0; SMILES O
- 2 x H(+) [hydron]: CHEBI:15378; formula H, charge 1; SMILES [H+]
Reaction SMILES (left to right): O=C*C(=O)[O-].CC1=C(C)C=C2C(=C1)NC1=C(NC(=O)NC1=O)N2C[C@H](O)[C@H](O)[C@H](O)COP(=O)([O-])[O-].O=O>>O=C([O-])*C(=O)[O-].CC1=C(C)C=C2C(=C1)/N=C1/C(=O)[N-]C(=O)N=C1N2C[C@H](O)[C@H](O)[C@H](O)COP(=O)([O-])[O-].[H]O[H].[H+].[H+]
Status: approved, chemically balanced.
General form of 3 reaction(s):
- 22-oxodocosanoate + reduced [NADPH--hemoprotein reductase] + O2 = docosanedioate + oxidized [NADPH--hemoprotein reductase] + H2O + 2 H(+) (RHEA:39043)
- 26-oxohexacosanoate + reduced [NADPH--hemoprotein reductase] + O2 = hexacosanedioate + oxidized [NADPH--hemoprotein reductase] + H2O + 2 H(+) (RHEA:39047)
- 20-oxo-(5Z,8Z,11Z,14Z)-eicosatetraenoate + reduced [NADPH--hemoprotein reductase] + O2 = (5Z,8Z,11Z,14Z)-eicosatetraenedioate + oxidized [NADPH--hemoprotein reductase] + H2O + 2 H(+) (RHEA:39771)

Literature: PMID:17112342
